Transcription factor: Notch2 (notch 2)
Species: Mus musculus
Database: TRRUST v2
Content: regulatory links found by sentence-based text mining and checked by hand

Activated targets (2):
- Hes1 (hes family bHLH transcription factor 1): PMID 23267012
- Notch3 (notch 3): PMID 18155189

Repressed targets (1):
- Tcf3 (transcription factor 3): PMID 9528794

Targets, direction not stated (1):
- Gzmb (granzyme B): PMID 18724371
